Target: COPB2
Organism: Homo sapiens
Identifier: P35606
Protein name: Coatomer subunit beta'

Regulation collected from pathway and interaction resources:
- PRKCE (Protein kinase C epsilon type) acts on COPB2 [HPRD, PhosphoPoint; PMID 9360998]
- AR (Androgen receptor) regulates transcription of COPB2 [HTRIdb; PMID 20610535]
- hsa-miR-335* targets the mRNA of COPB2 [miRTarBase; PMID 32004259]
- Binding partners, no direction known: COPA [HINT, HPRD, Lit-BM-17; PMID 10921873, 35271311, 9751720, 8537409, 8940050, 14729954]; COPB1 [HINT, Lit-BM-17, SPIKE; PMID 10921873, 35271311, 9751720, 14729954, 8940050, 16713569]; COPG1 [HINT, Lit-BM-17; PMID 10921873, 33961781, 35271311, 9751720, 14729954]; NDRG1 [HPRD, SPIKE; PMID 17220478, 17145710]; NFKB1 [HINT, IntAct, Lit-BM-17, NetPath, SPIKE; PMID 14743216, 21988832, 25609649]; RGS2 [HPRD, SPIKE; PMID 10982407, 16189514]; RGS4 [HPRD, SPIKE; PMID 10982407, 16189514]; SACM1L [HINT, HPRD; PMID 14527956, 35271311]

Intercellular roles and location: intracellular
NetPath pathways: Tumor necrosis factor (TNF) alpha